Pyroptosis and tumor immunity
Mechanism and role of regulated cell death in tumor immunity and immunotherapy. Jingwen Hu, et al. Cancer Commun (Lond). 2025 Nov;45(11). PMC12629870, F9

Pyroptosis and tumor immunity. Pyroptosis exhibits a context‐dependent duality in tumor immunity. Anti‐tumor effects: The granzyme GZMA and cytokine IFN‐γ released by CTL can cleave GSDMB, producing GSDMB‐N that triggers membrane pore formation and cell lysis, establishing a dual induction pathway against tumors. In gastric cancer, GSDMD‐mediated pyroptosis increases tumor immunogenicity and promotes DCs maturation, while GSDME‐mediated pyroptosis releases HMGB1 and other pro‐inflammatory signals that activate DCs and ultimately drive T‐cell proliferation. In DCs, NLRP3 activation induces IL‐1β release, which enhances antigen presentation and elicits robust CTL responses, thereby facilitating tumor clearance. The pro‐inflammatory cytokines IL‐1β and IL‐18 are released through GSDM‐mediated pore formation during pyroptosis. IL‐1β, when released in a controlled manner, promotes DCs maturation, activates CD8⁺ T cells, and suppresses Tregs. Similarly, IL‐18, under appropriate spatial and temporal conditions, favors Th1/Th17 differentiation and cooperates with IL‐12 to activate NK cells and Th cells, thereby strengthening cytotoxic responses.Pro‐tumor effects: In certain contexts, NLRP3 activation recruits MDSCs, Tregs and M2‐type TAMs, and suppresses CD8⁺ and CD4⁺ T‐cell functions. NLRP3‐driven IL‐1β can promote M2 TAM polarization and induce CD4⁺ T cells to secrete IL‐22, which supports tumor growth and metastasis. In gastrointestinal tumors, IL‐18 can impair NK‐cell cytotoxicity by upregulating PD‐1 and downregulating CD70. Overall, gasdermins, inflammasomes and associated cytokines can exert opposing immunological effects depending on tissue context, timing and genetic background. Abbreviations: CD70, cluster of differentiation 70; CTL, cytotoxic T lymphocyte; DC, dendritic cell; GSDMB, gasdermin B; GSDMB‐N, GSDMB N‐terminal domain; GSDMD, gasdermin D; GSDME, gasdermin E; GZMA, granzyme A; GZMB, granzyme B; HMGB1, high mobility group box 1; IFN‐γ, interferon gamma; IL‐1β, interleukin‐1 beta; IL‐12, interleukin‐12; IL‐18, interleukin‐18; IL‐22, interleukin‐22; MDSC, myeloid‐derived suppressor cell; NK cell, natural killer cell; NLRP3, NOD‐like receptor family pyrin domain containing 3; PD‐1, programmed cell death protein 1; TAM, tumor‐associated macrophage; Th, T helper cell; Th1, type 1 T helper cell; Th17, type 17 T helper cell; Treg, regulatory T cell

Text mining of the figure suggests these Homo sapiens genes: NLRP3, HMGB1, GZMA, TH, GSDMB, GZMB, GSDME, TAM, CD4, CD70
